Organism: Homo sapiens

Regulation collected from pathway and interaction resources:
AR (Androgen receptor) regulates transcription of [this gene product] [HTRIdb; PMID 20610535]
Binding partners, no direction known: CHMP1A [HINT, HPRD, Lit-BM-17; PMID 14505570, 16730941, 33961781]; [this gene product] [DIP, HINT, HPRD, Lit-BM-17; PMID 19525971, 16730941, 18997780, 32251413]; CHMP4B [HINT, HPRD, Lit-BM-17; PMID 16730941, 26496610]; IST1 [BioGRID, DIP, HINT, IntAct, Lit-BM-17; PMID 19477918, 19525971, 26634441, 32251413, 33961781]; SPAST [HINT, Lit-BM-17; PMID 18997780, 20719964]; STAMBP [DIP, HINT, HPRD, HuRI, IntAct, Lit-BM-17, SPIKE; PMID 21827950, 16730941, 16760479, 17711858, 21988832, 25416956, 31515488, 32296183]; USP8 [HINT, IntAct, Lit-BM-17, SPIKE; PMID 17711858, 19302785, 35995394]; VPS4A [DIP, HINT, HPRD, Lit-BM-17, Wang; PMID 17928862, 11559748, 14505570, 16730941]; VPS4B [DIP, HINT, HPRD, Wang; PMID 17928862, 14505570]; VTA1 [HINT, HuRI, IntAct, Wang; PMID 25637630, 33961781, 32296183]

Intercellular roles and location: intracellular

Target: CHMP1B
Identifier: Q7LBR1
Protein name: Charged multivesicular body protein 1b